FLOT1: innate immunity interactions
Curated in InnateDB. Organism: Homo sapiens.

- ARG1 physically associates with FLOT1 (physical association). pull down, PMID 17113085
- EEB physically associates with FLOT1 (physical association). anti bait coimmunoprecipitation, epithelial cell, prostate gland, PMID 24457600